Mir872 (MGI:MGI:3718562)
Organism: Mus musculus
Type: Gene Ontology causal activity model

Annotated activities:
- Mir872 acts causally upstream of or within long-term synaptic potentiation [expression pattern: PMID 25858512]
- Mir872 acts causally upstream of or within cellular response to amino acid stimulus (occurs in liver) [direct assay: PMID 20548288]